UDP-N-acetyl-alpha-D-glucosamine biosynthesis in Xylella fastidiosa (strain M12)

Class: Nucleotide-sugar biosynthesis

Sub-pathway: N-acetyl-alpha-D-glucosamine 1-phosphate from alpha-D-glucosamine 6-phosphate (route II)
Step 2 of 2: Bifunctional protein GlmU, gene glmU (Xfasm12_0482), UniProt B0U595, EC 2.7.7.23, 2.3.1.157
  alpha-D-glucosamine 1-phosphate + acetyl-CoA = N-acetyl-alpha-D-glucosamine 1-phosphate + CoA + H(+) [RHEA:13725]
  N-acetyl-alpha-D-glucosamine 1-phosphate + UTP + H(+) = UDP-N-acetyl-alpha-D-glucosamine + diphosphate [RHEA:13509]
  Cofactors: Mg(2+)
  Location: Cytoplasm
  Function: Catalyzes the last two sequential reactions in the de novo biosynthetic pathway for UDP-N-acetylglucosamine (UDP-GlcNAc). The C-terminal domain catalyzes the transfer of acetyl group from acetyl coenzyme A to glucosamine-1-phosphate (GlcN-1-P) to produce N-acetylglucosamine-1-phosphate (GlcNAc-1-P), which is converted into UDP-GlcNAc by the transfer of uridine 5-monophosphate (from uridine 5-triphosphate), a reaction catalyzed by the N-terminal domain.
  Evidence for the pathway: by sequence model

Sub-pathway: UDP-N-acetyl-alpha-D-glucosamine from N-acetyl-alpha-D-glucosamine 1-phosphate
Step 1 of 1: Bifunctional protein GlmU, gene glmU (Xfasm12_0482), UniProt B0U595, EC 2.7.7.23, 2.3.1.157
  alpha-D-glucosamine 1-phosphate + acetyl-CoA = N-acetyl-alpha-D-glucosamine 1-phosphate + CoA + H(+) [RHEA:13725]
  N-acetyl-alpha-D-glucosamine 1-phosphate + UTP + H(+) = UDP-N-acetyl-alpha-D-glucosamine + diphosphate [RHEA:13509]
  Cofactors: Mg(2+)
  Location: Cytoplasm
  Evidence for the pathway: by sequence model
